MNXR162086: Phospholipid: diacylglycerol acyltransferase (16:0/16:0/16:0)

Reaction: Phosphatidylethanolamine(18:0/16:0) (MNXM1093867) + 1,2-dihexadecanoyl-sn-glycerol (MNXM3132) = Triacylglycerol (16:0/16:0/16:0) (MNXM1094173) + 1-octadecanoyl-sn-glycero-3-phosphoethanolamine (MNXM722840)
Not balanced or not checked.
Compounds:
- Phosphatidylethanolamine(18:0/16:0) (MNXM1093867; biggM:pe180160)
- 1,2-dihexadecanoyl-sn-glycerol (MNXM3132; chebi:82929), C35H68O5, charge 0, SMILES CCCCCCCCCCCCCCCC(=O)OC[C@H](CO)OC(=O)CCCCCCCCCCCCCCC
- Triacylglycerol (16:0/16:0/16:0) (MNXM1094173; biggM:tag160160160)
- 1-octadecanoyl-sn-glycero-3-phosphoethanolamine (MNXM722840; chebi:75036), C23H48NO7P, charge 0, SMILES CCCCCCCCCCCCCCCCCC(=O)OC[C@@H](O)COP(=O)([O-])OCC[NH3+]

The same reaction in each source database:
- BiGG PLDAGAT_PALM_PALM_PALM_PE_12_c (Phospholipid: diacylglycerol acyltransferase (16:0/16:0/16:0)): 1-Acyl-sn-glycero-3-phosphoethanolamine (n-C18:0) + Triacylglycerol (16:0/16:0/16:0) = 1,2-Diacyl-sn-glycerol (dihexadecanoyl, n-C16:0) + Phosphatidylethanolamine(18:0/16:0)
